Cd2ap, Arhgap27, Nphs1 mouse PMID:22203040
Organism: Mus musculus
Type: Gene Ontology causal activity model

Activities:
1. activity of Cd2ap [mutant phenotype: PMID 22203040]
   occurs in: podocyte [PMID 22203040]
   is causally upstream of or within gene expression [mutant phenotype: PMID 22203040]

2. activity of Cd2ap [mutant phenotype: PMID 22203040]
   occurs in: podocyte [PMID 22203040]
   is causally upstream of or within protein sumoylation [mutant phenotype: PMID 22203040]

3. activity of Cd2ap [mutant phenotype: PMID 22203040]
   is causally upstream of or within regulation of protein binding [mutant phenotype: PMID 22203040]

4. protein binding, enabled by Arhgap27 [physical interaction: PMID 22203040]

5. protein binding, enabled by Nphs1 [physical interaction: PMID 22203040]

Gene products: Arhgap27, Cd2ap, Nphs1